Reactions and enzymes of one metabolic pathway
- 3-dehydrosphinganine reductase (EC 1.1.1.102) [Homo sapiens KDSR; Mus musculus Kdsr; Saccharomyces cerevisiae S288C TSC10; Arabidopsis thaliana TSC10A, TSC10B]: sphinganine + NADP+ = 3-dehydrosphinganine + NADPH + H+
   note: natural substrates
   ids: KEGG R02978; MetaCyc 3-DEHYDROSPHINGANINE-REDUCTASE-RXN,RXN-20505; BRENDA BR29168
- sphingolipid C4-monooxygenase (EC 1.14.18.5) [Homo sapiens DEGS2; Mus musculus Degs2; Arabidopsis thaliana SBH1, SBH2]: Sphinganine + 2 Ferrocytochrome b5 + Oxygen + 2 H+ <=> Phytosphingosine + 2 Ferricytochrome b5 + H2O
   note: natural substrates, protein
   ids: KEGG R06525; MetaCyc RXN3O-1380
- serine C-palmitoyltransferase (EC 2.3.1.50) [Homo sapiens SPTLC1, SPTLC2, SPTLC3; Mus musculus Sptlc1, Sptlc2, Sptlc3; Saccharomyces cerevisiae S288C LCB2, LCB1; Arabidopsis thaliana LCB2a, LCB2b, LCB1]: palmitoyl-CoA + L-serine = CoA + 3-dehydro-D-sphinganine + CO2
   note: natural substrates
   ids: KEGG R01281; MetaCyc SERINE-C-PALMITOYLTRANSFERASE-RXN; SABIO-RK 1497; BRENDA BR44052
- serine C-palmitoyltransferase (EC 2.3.1.50) [Homo sapiens SPTLC1, SPTLC2, SPTLC3; Mus musculus Sptlc1, Sptlc2, Sptlc3; Saccharomyces cerevisiae S288C LCB2, LCB1; Arabidopsis thaliana LCB2a, LCB2b, LCB1]: L-serine + stearoyl-CoA = CoA + (2S)-2-amino-1-hydroxyicosan-3-one + CO2
   note: natural substrates
   ids: MetaCyc RXN-20396; BRENDA BS420887
- inositol phosphorylceramide mannosyltransferase (EC 2.4.1.370) [Saccharomyces cerevisiae S288C CSH1, SUR1]: GDP-mannose + Very-long-chain inositol phospho-(2'R)-2'-hydroxyphytoceramide <=> Very-long-chain mannosylinositol phospho-(2'R)-2'-hydroxyphytoceramide + GDP
   note: natural substrates, generic
   ids: MetaCyc RXN3O-663; BRENDA BR52835
- inositol phosphorylceramide synthase (EC 2.7.1.227) [Saccharomyces cerevisiae S288C AUR1; Arabidopsis thaliana GINT1, IPCS2]: 1-phosphatidyl-1D-myo-inositol + a very-long-chain (2'R)-2'-hydroxyphytoceramide = 1,2-diacyl-sn-glycerol + a very-long-chain inositol phospho-(2'R)-2'-hydroxyphytoceramide
   note: natural substrates, generic
   ids: MetaCyc RXN3O-581; BRENDA BR52924
- mannosyl-inositol-phosphoceramide inositolphosphotransferase (EC 2.7.1.228) [Saccharomyces cerevisiae S288C IPT1]: 1-phosphatidyl-1D-myo-inositol + a very-long-chain mannosylinositol phospho-(2'R)-2'-hydroxyphytoceramide = 1,2-diacyl-sn-glycerol + a very-long-chain mannosyl-diphosphoinositol-(2'R)-2'-hydroxyphytoceramide
   note: natural substrates, generic
   ids: MetaCyc RXN3O-680; BRENDA BR52925
- 3-dehydrosphinganine reductase (EC 1.1.1.102) [Homo sapiens KDSR; Mus musculus Kdsr; Saccharomyces cerevisiae S288C TSC10; Arabidopsis thaliana TSC10A, TSC10B]: (S)-2-amino-1-hydroxyeicosane-3-one + NADPH = (S)-2-amino-1-(R)-3-dihydroxyeicosane + NADP+
   note: natural substrates
   ids: MetaCyc RXN-12642; BRENDA BS186955
- 4-hydroxysphinganine ceramide fatty acyl 2-hydroxylase (EC 1.14.18.6) [Saccharomyces cerevisiae S288C SCS7]: very-long-chain phytoceramide + dioxygen + ferrocytochrome b5 + H+ = very-long-chain (2'R)-2'-hydroxy-phytoceramide + H2O + ferricytochrome b5
   note: natural substrates, generic, protein
   ids: MetaCyc RXN-20394
- sphingolipid C4-monooxygenase (EC 1.14.18.5) [Homo sapiens DEGS2; Mus musculus Degs2; Arabidopsis thaliana SBH1, SBH2]: C20 sphinganine + dioxygen + ferrocytochrome b5 + H+ = C20 phytosphingosine + H2O + ferricytochrome b5
   note: natural substrates, protein
   ids: MetaCyc RXN-20397
- very-long-chain ceramide synthase (EC 2.3.1.297) [Homo sapiens CERS2, CERS3; Mus musculus Cers2, Cers3; Saccharomyces cerevisiae S288C LAC1, LAG1]: very-long-chain fatty acyl-CoA + phytosphingosine = very-long-chain phytoceramide + coenzyme A + H+
   note: natural substrates, generic
   ids: MetaCyc RXN3O-328
Gene names in square brackets are Swiss-Prot proteins with that EC number.

Pathway: sphingolipid biosynthesis (yeast) (MetaCyc pathway; reactions matched in BKMS-react)